Regulation of pDC fate determination by histone deacetylase 3.
Source: Biofactoid, through Pathway Commons. Organism: Homo sapiens.
These relations were computed from reaction records, so a cited paper may support only one of the underlying steps.

Relations between its molecules:
- HDAC3 controls expression of BATF3, ZBTB46.

Genes (3): BATF3, HDAC3, ZBTB46